Regulon: NrtR regulon
Organism: Corynebacterium urealyticum DSM 7109
Source: RegPrecise 3
Regulator type: Transcription factor
Regulation mode: repressor
Size: 5 genes in 1 operons
Method: comparative genomics reconstruction; positions are relative to the first gene's start codon
Biological process: NAD biosynthesis
Effector: Adenosine diphosphate ribose
Regulator family: NrtR
Regulator locus tag: cur_0072
Regulog: NrtR - Corynebacteriaceae

Regulated operons:
- nrtR-nadA-nadB-nadC-sufS. Site: TTAGTGTCAATATGACATTAA at -39 (score 5.8). Genes: nrtR (cur_0072): Nudix-related transcriptional regulator NrtR; nadA (cur_0073): Quinolinate synthetase (EC 4.1.99.-); nadB (cur_0074): L-aspartate oxidase (EC 1.4.3.16); nadC (cur_0075): Quinolinate phosphoribosyltransferase [decarboxylating] (EC 2.4.2.19); sufS (cur_0076): Cysteine desulfurase (EC 2.8.1.7).
